A KEGG ortholog group

[Functional classification]
* KEGG Orthology (KO) > Brite Hierarchies > Protein families: signaling and cellular processes > Transporters
* Transporters > Other transporters > Electrochemical potential-driven transporters

This ortholog is probable blue pigment (indigoidine) exporter.
KEGG ortholog K15269
Symbol: pecM

[Cross-references]
* COG: COG0697
* TC: 2.A.7.3.3

[References]
* Rouanet C and Nasser W. The PecM protein of the phytopathogenic bacterium Erwinia chrysanthemi, membrane topology and possible involvement in the efflux of the blue pigment indigoidine. J Mol Microbiol Biotechnol 3:309-18 (2001) PMID:11321588
